TTC1 (tetratricopeptide repeat domain 1)
Signalling relations curated in SPIKE. Organism: Homo sapiens.

Interacts with: ACY1 (IP) [PMID 16189514]; GNA15 (IP) [PMID 16189514]; GNAS (IP) [PMID 16189514]; SREBF2 (Y2H) [PMID 20936779]